Gluconeogenesis in Brucella melitensis biotype 2 (strain ATCC 23457)

Class: Carbohydrate biosynthesis

Member: Fructose-1,6-bisphosphatase class 1, gene fbp (BMEA_B0851), UniProt C0RM19, EC 3.1.3.11
  beta-D-fructose 1,6-bisphosphate + H2O = beta-D-fructose 6-phosphate + phosphate [RHEA:11064]
  Cofactors: Mg(2+)
  Location: Cytoplasm
  Evidence for the pathway: by sequence model
Member: Glucose-6-phosphate isomerase, gene pgi (BMEA_A0320), UniProt C0RH03, EC 5.3.1.9
  alpha-D-glucose 6-phosphate = beta-D-fructose 6-phosphate [RHEA:11816]
  Location: Cytoplasm
  Function: Catalyzes the reversible isomerization of glucose-6-phosphate to fructose-6-phosphate.
  Evidence for the pathway: by sequence model
